CDP-1,2-dianteisoheptadecanoylglycerol (cpd15684) in ModelSEED biochemistry

formula C46H83N3O15P2, charge -2, mass 979.0

Formed in:
- CTP + 1,2-dianteisoheptadecanoyl-sn-glycerol 3-phosphate <=> PPi + CDP-1,2-dianteisoheptadecanoylglycerol (rxn10221, EC 2.7.7.41)
Consumed in:
- L-Serine + CDP-1,2-dianteisoheptadecanoylglycerol <=> CMP + 2 H+ + Dianteisoheptadecanoylphosphatidylserine (rxn10227, EC 2.7.8.8)
- Glycerol-3-phosphate + CDP-1,2-dianteisoheptadecanoylglycerol <=> CMP + Dianteisoheptadecanoylphosphatidylglycerophosphate (rxn10260, EC 2.7.8.5)